Candidate Homo sapiens genes, from OCR of the figure and alias matching: NAT1, APOBEC1, NF1, APOBEC3A, WT1
Candidate Mus musculus genes, from OCR of the figure and alias matching: Nat1, Apobec1, Nf1, Wt1

Caption: APOBECs-mediated RNA editing in cancer development. The color of the first arrow in each pathway indicates the mechanism (refer to Figure ) by which APOBECs regulates its direct targets, depicted in pink shapes. Dashed lines indicate suggested/unproven functions/relationships. CRC, colorectal cancer; PNST, peripheral nerve-sheath tumor; AML, acute myeloid leukemia. The figure was created with BioRender.
Paper: The Role of RNA Editing in Cancer Development and Metabolic Disorders. Che-Pei Kung, et al. Front Endocrinol (Lausanne). 2018;9:762. PMC6305585, F4
Pathway figure: APOBECs-mediated RNA editing in cancer development
